Tro
Organism: Mus musculus

Receptors in cell-cell communication lists:
Cftr (Cystic fibrosis transmembrane conductance regulator): listed by NicheNet v1; predicted
Erbb4 (Receptor tyrosine-protein kinase erbB-4): listed by NicheNet v1; predicted